Automatic matches of the figure's words to Homo sapiens gene names (unchecked): LBP, CD14, TLR4, IL1B
Automatic matches of the figure's words to Mus musculus gene names (unchecked): Lbp, Cd14, Il1

Caption: Alcohol’s effects on pro-inflammatory pathways in liver macrophages (i.e., Kupffer cells). Excessive alcohol consumption increases the permeability of the gastrointestinal (GI) tract, exposing Kupffer cells to bacterial endotoxin (i.e., lipopolysaccharide [LPS]). LPS is bound by LPS-binding protein (LBP), enabling engagement with Toll-like receptor 4 (TLR 4) and activating the myeloid differentiation primary response (MyD) 88–independent signaling pathway involving interferon regulatory factor 3 (IRF3) and TIR domain–containing adapter-inducing interferon-β (TRIF). IRF3–TRIF signaling induces production of reactive oxygen species (ROS) by nicotinamide adenine dinucleotide phosphate (NADPH) oxidases and activates nuclear factor κB (NF-κB) and histone acetylation, which trigger transcription of genes for several pro-inflammatory cytokines (i.e., tumor necrosis factor α [TNFα] and interleukin [IL]-17). Alcohol’s breakdown to acetaldehyde and acetate also stimulates ROS signaling and cytokine production. In addition, IRF3–TRIF signaling and detection of damage-associated molecular patterns (DAMPs or alarmins) released from hepatocytes after alcohol exposure stimulate the inflammasome, a multiprotein complex containing caspase 1, which cleaves and thus activates another pro-inflammatory cytokine, IL-1β. Alcohol activates complement, generating anaphylatoxins C3a and C5a, which dock with their cognate receptor on Kupffer cells, further stimulating cytokine production. NOTES: ADH = alcohol dehydrogenase; ALDH = acetaldehyde dehydrogenase; C3a/C5a R = C3a/C5a receptor; CD14 = cluster of differentiation 14 protein; MD-2 = myeloid differentiation 2 protein; NOD-like R = nucleotide-binding oligomerization domain–like receptor.
Paper: The Role of Innate Immunity in Alcoholic Liver Disease. Laura E. Nagy. Alcohol Res. 2015;37(2):237-250. PMC4590620, F2
Pathway figure: Alcohol’s effects on pro-inflammatory pathways in liver macrophages (i.e., Kupffer cells)
